fisetin
Danio rerio, Comparative Toxicogenomics Database, MeSH C017875

Effects on cell and tissue processes:
- fisetin results in increased chemosensory behavior (PMID 29499247)
- fisetin results in increased positive regulation of locomotion involved in locomotory behavior (PMID 29499247)
